Signaling network of endothelin axis (ET) and micro ribonucleic acid (miRNA)-200, the ET axis can be influenced by miRNA-200c on different pathways (red arrows: induction of pathway; black arrows: blockade of pathway)
Loss expression of micro ribonucleic acid (miRNA)-200c induces adverse post-surgical prognosis of advanced stage non-small cell lung carcinoma and its potential relationship with ETAR messenger RNA. Jinpeng Zhao, et al. Thorac Cancer. 2015 Jul;6(4):421-426. PMC4511319, F4

Candidate Homo sapiens genes, from OCR of the figure and alias matching: SMAD3, SMAD2, ZEB2, ZEB1
